Pathway figure: Mucormycosis: A new threat to Coronavirus disease 2019 with special emphasis on India
Paper: Mucormycosis: A new threat to Coronavirus disease 2019 with special emphasis on India. Deganta Ghosh, et al. Clin Epidemiol Glob Health. 2022 May-June;15:101013-101013. PMC8934183, F5

Caption: Diagram pictured the planned mechanisms for the immunopathogenesis of COVID-19 assisted mucormycosis in the immunocompromised diabetic individual,,(Created withBioRender.com). (a) In COVID-19 severity, (b) uncontrolled diabetes mellitus and overdrive of Corticosteroid drugs increases the vulnerability to Mucorales infection due to diabetic ketoacidosis (DKA) and hyperglycemia. (c) An elevation in the glucose level of the adipose tissue induces endoplasmic reticulum (ER) stress, cellular hypoxia, enhanced discharge of free fatty acids (FFA), reactive oxygen species (ROS), and generate cytokine storm. (d) A diversified range of the cytokines like interleukin-1 (IL-1β), tumor necrosis factor (TNF), and various types of chemokines are released to the cellular hypoxic environment. (e) These cytokines especially TNF-α recruits the proinflammatory M1 macrophages and (f) inhibits the activity of anti-inflammatory M2 macrophages. (g) The activated M1 macrophage again discharges more pro-inflammatory cytokines like IL-1β, FFA and generates ROS. (h) These FFA are also detected by TLR-4 in the tissue cells, initiating JNK-AP-I and IKK-NFkB (nuclear factor-kappa B) signalling. (i) Simultaneously, diabetic ketoacidosis (DKA) causes a low pH environment which ultimately enhances the cellular H+ ion level. (j) Due to the activity of hyperglycemia, iron-scavenging proteins like ferritin and transferrin show increased glycosylation in the blood vessel, which lowers their iron affinity. (k) Furthermore, in the attendance of an acidotic condition promoted by the creation of ketone bodies (e.g., β-hydroxybutyrate [BHB]), the low pH environment in the blood vessels substantially restricts transferrin's ability to chelate iron. (l) As a result, the accessibility of free iron in the blood vessel is stimulated whereas (m) the counts of IFN-γ, CD4+, CD8+, and T-cell are sharply declined. (n) A combination of free iron, glucose, and BHB triggers epithelial fungal adhesion and tissular hyphal growth or opportunistic fungal infection. (o) This combination causes a stress response in ER, which drives to overexpression of the GRP78 protein. (p) The MTJ-1 chaperone aids in the translocation of GRP78 proteins from ER to the cell surface. (q) Fungi battle with the host for the presence of iron in the siderophore system. (r) High glucose concentrations, free iron availability, and an acid microenvironment boost CotH expression on the fungal cell surface, facilitating GRP78/CotH3 contact for epithelial/endothelial invasion and fungal spread. (s) The connection between GRP78 and CotH is additionally aided by ROS, FFA, and cytokines. (t) Meanwhile, endothelial cells pursue to generate GRP78 in all partitions, and the hypha can connect with these proteins on the basal side and become internalized in the lumen of blood vessels. (u) They produce cell damage, thrombus formation, ischemia, prolonged hypoxia, tissue infarction, and finally necrosis by activating the external coagulation pathway.
